Proposed molecular mechanism diagram of C
Isokotomolide A from Cinnamomum kotoense Induce Melanoma Autophagy and Apoptosis In Vivo and In Vitro. Jian Li, et al. Oxid Med Cell Longev. 2020;2020:3425147. PMC7537700, Figure 7

Proposed molecular mechanism diagram of C. kotoense components inhibit melanoma in vitro and in vivo signaling pathway.
